MNXR185892: imidazoleacetate 4-monooxygenase

Reaction: NADH (MNXM10) + imidazole-4-acetate (MNXM728089) + O2 (MNXM735438) = NAD(+) (MNXM8) + H2O (WATER)
Not balanced or not checked.
Compounds:
- NADH (MNXM10; chebi:57945), C21H27N7O14P2, charge -2, SMILES NC(=O)C1=CN([C@@H]2O[C@H](COP(=O)([O-])OP(=O)([O-])OC[C@H]3O[C@@H](N4C=NC5=C4N=CN=C5N)[C@H](O)[C@@H]3O)[C@@H](O)[C@H]2O)C=CC1
- imidazole-4-acetate (MNXM728089; chebi:57969), C5H5N2O2, charge -1, SMILES O=C([O-])CC1=CNC=N1
- O2 (MNXM735438; chebi:15379), O2, charge 0, SMILES O=O
- NAD(+) (MNXM8; chebi:57540), C21H26N7O14P2, charge -1, SMILES NC(=O)C1=CC=C[N+]([C@@H]2O[C@H](COP(=O)([O-])OP(=O)([O-])OC[C@H]3O[C@@H](N4C=NC5=C4N=CN=C5N)[C@H](O)[C@@H]3O)[C@@H](O)[C@H]2O)=C1
- H2O (WATER; mnx:WATER), H2O, charge 0, SMILES [H]O[H]
EC numbers: 1.14.13.5 (imidazoleacetate 4-monooxygenase)

The same reaction in each source database:
- ModelSEED rxn44713: NADH + O2 + 4-Imidazoleacetate = H2O + NAD
